Exosc2 (MGI:MGI:2385133)
Organism: Mus musculus
Type: Gene Ontology causal activity model

Other statements:
- Exosc2 (part of exosome (RNase complex)) [GO_REF:0000008]